Organism: Mus musculus
Source: TRRUST v2
Content: regulatory links found by sentence-based text mining and checked by hand

Activated targets (6):
- Akt1 (Akt serine/threonine kinase 1): PMID 19211725
- Bcl2 (B cell leukemia/lymphoma 2): PMID 19211725
- Bmp2 (bone morphogenetic protein 2): PMID 12511606
- Ptgs1 (prostaglandin-endoperoxide synthase 1): PMID 15705965
- Ptgds (prostaglandin D2 synthase (brain)): PMID 12829806
- Nell2 (NEL-like 2): PMID 20538601

Repressed targets (10):
- Mapk3 (mitogen-activated protein kinase 3): PMID 19211725
- Pparg (peroxisome proliferator activated receptor gamma): PMID 12421816, 15068509
- Casp8 (caspase 8): PMID 19211725
- Mapk1 (mitogen-activated protein kinase 1): PMID 19211725
- Igf1r (insulin-like growth factor I receptor): PMID 11751267
- Ar (androgen receptor): PMID 11751267
- Casp3 (caspase 3): PMID 19211725
- Stat5a (signal transducer and activator of transcription 5A): PMID 11682624
- Slc2a4 (solute carrier family 2 (facilitated glucose transporter), member 4): PMID 16423895, 19366879
- Mapk8 (mitogen-activated protein kinase 8): PMID 19211725

Targets, direction not stated (1):
- Vegfa (vascular endothelial growth factor A): PMID 18497067

Transcription factor: Esr2 (estrogen receptor 2 (beta))
